Regulon: HutC regulon
Organism: Ralstonia metallidurans CH34
Source: RegPrecise 3
Regulator type: Transcription factor
Size: 14 genes in 3 operons
Method: comparative genomics reconstruction; positions are relative to the first gene's start codon
Biological process: Histidine utilization
Effector: cis-Urocanic acid
Regulator family: GntR/Others
Regulator locus tag: Rmet_5049, Rmet_2856
Regulog: HutC - Ralstonia

Regulated operons:
- hutH-hutU-hutD-hutI-hutF-hutG. Site: TAACCTGTATAGACAGGCCC at -59 (score 5.1). Genes: hutH (Rmet_2855): Histidine ammonia-lyase (EC 4.3.1.3); hutU (Rmet_2854): Urocanate hydratase (EC 4.2.1.49); hutD (Rmet_2853): Conserved hypothetical protein related to histidine degradation; hutI (Rmet_2852): Imidazolonepropionase (EC 3.5.2.7); hutF (Rmet_2851): Formiminoglutamic iminohydrolase (EC 3.5.3.13); hutG (Rmet_2850): N-formylglutamate deformylase (EC 3.5.1.68).
- hisX-hisY-hisZ-hutC. Sites: CTTGTTGTATATACAGCAAT at -271 (score 5.8); TGACTTGTATATACAGCGTT at -114 (score 5.2). Genes: hisX (Rmet_2859): Putative histidine ABC transporter, substrate binding protein; hisY (Rmet_2858): Putative histidine ABC transporter, permease protein; hisZ (Rmet_2857): Putative histidine ABC transporter, ATPase protein; hutC (Rmet_2856): Histidine utilization repressor, GntR family.
- hutU-hutH-hisT-hutG2. Site: CAACTTGTCTATACAATACT at -88 (score 4.7). Genes: hutU (Rmet_5048): Urocanate hydratase (EC 4.2.1.49); hutH (Rmet_5047): Histidine ammonia-lyase (EC 4.3.1.3); hisT (Rmet_5046): Histidine transport protein (permease); hutG2 (Rmet_5045): Formiminoglutamase (EC 3.5.3.8).
